Possible Homo sapiens genes, matched automatically to the figure's text: BDNF, TIAM1, TAMALIN, ARF6

Caption: NT3 employs different signaling pathways to activate Rac1. Schematic representation of the signaling pathways used by NT3 and BDNF to activate Rac1. NT3 binding to TrkC.Kin induces Rac1 activation by recruiting and activating Ras and sub-sequently Tiam1. When binding to TrkC.T1, NT3 causes the recruitment of tamalin to the TrkC.T1 cytoplasmic domain. In turn, tamalin activates the guanine nucleotide exchange factors cytohesin-2/ARNO (), which causes the switch of Arf6 to its active form. Activated Arf6 induces Rac1 activation and is translocated to the membrane where ruffling and actin reorganization take place. Arrow thickness indicates the level of activity of a specific pathway (the thickest, the highest) to underline that the level of Rac1 activation may be lower by TrkB.Kin when binding its nonpreferred ligand NT3 instead of its high-affinity ligand BDNF.
Paper: In Vitro and In Vivo Analysis of Neurotrophin-3 Activation of Arf6 and Rac-1. Pedro F. Esteban, et al. Methods Enzymol. ;438:171-183. PMC10758279, F2
Pathway figure: In Vitro and In Vivo Analysis of Neurotrophin-3 Activation of Arf6 and Rac-1
